Activation of NOXA and translocation to mitochondria

Organism: Homo sapiens
Source: Reactome R-HSA-111448; GO: positive regulation of protein localization to mitochondrion (GO:1903749)

NOXA is transactivated in a p53-dependent manner and by E2F1. Activated NOXA is translocated to mitochondria.
PMID: 14684737, 15126337

Part of: Activation of BH3-only proteins

Steps in order:

(1) TP53 binds the PMAIP1 (NOXA) promoter
p-S15,S20-TP53 Tetramer + NOXA Gene (PMAIP1) => p-S15,S20-TP53 Tetramer:PMAIP1 Gene
Compartment: nucleoplasm
TP53 (p53) binds the promoter of the PMAIP1 (NOXA) gene to induce PMAIP1 transcription (Oda et al. 2000, Li et al. 2004). TP53 likely associates with the PMAIP1 promoter as part of the complex with ASPP proteins PPP1R13B (ASPP1) or TP53BP2 (ASPP2) (Wang et al. 2012, Wilson et al. 2013).
Where:
  p-S15,S20-TP53 Tetramer = complex of 4 p-S15,S20-TP53
  p-S15,S20-TP53: with O-phospho-L-serine at 20, O-phospho-L-serine at 15
  p-S15,S20-TP53 Tetramer:PMAIP1 Gene = complex of p-S15,S20-TP53 Tetramer, NOXA Gene (PMAIP1)
PMID: 22766503, 10807576, 23365256, 15126337
Follows, from another pathway: CHEK2 phosphorylates TP53 (in Stabilization of p53); CHEK1 phosphorylates TP53 (in G2/M DNA damage checkpoint); PLK3 phosphorylates TP53 (in Regulation of TP53 Activity through Phosphorylation)
Next: step 2

(2) TP53 stimulates PMAIP1 (NOXA) expression
NOXA Gene (PMAIP1) [nucleoplasm] => PMAIP1 [cytosol]
Positive regulators: p-S15,S20-TP53 Tetramer:PMAIP1 Gene [nucleoplasm] (active unit: p-S15,S20-TP53 Tetramer)
TP53 (p53) stimulates transcription of PMAIP1 (NOXA) (Oda et al. 2000, Li et al. 2004). The complex of TP53 with ASPP proteins PPP1R13B (ASPP1) or TP53BP2 (ASPP2) is likely involved in the transcriptional activation of PMAIP1 (Wang et al. 2012, Wilson et al. 2013).
PMID: 22766503, 10807576, 23365256, 15126337
Next: step 5

(3) E2F1 binds PMAIP1 (NOXA) promoter
NOXA Gene (PMAIP1) + DP1/2:E2F1 => E2F1:TFDP1:PMAIP1 Gene
Compartment: nucleoplasm
E2F1, in complex with TFDP1 (DP-1), binds the promoter of PMAIP1 (NOXA) gene (Hershko and Ginsberg 2004).
Where:
  DP1/2:E2F1 = complex of E2F1, TFDP1,TFDP2
  TFDP1,TFDP2 = any of TFDP1, TFDP2
  E2F1:TFDP1:PMAIP1 Gene = complex of NOXA Gene (PMAIP1), DP1/2:E2F1
PMID: 14684737
Follows, from another pathway: Cyclin D:CDK4/6 phosphorylates RB1 and prevents RB1 binding to E2F1/2/3:DP1/2 complexes (in Cyclin D associated events in G1)
Next: step 4

(4) Transactivation of PMAIP1 (NOXA) by E2F1
NOXA Gene (PMAIP1) [nucleoplasm] => PMAIP1 [cytosol]
Positive regulators: E2F1:TFDP1:PMAIP1 Gene [nucleoplasm] (active unit: DP1/2:E2F1)
E2F1 directly stimulates the transcription of PMAIP1 (NOXA) (Hershko and Ginsberg 2004).
PMID: 14684737
Next: step 5

(5) Translocation of PMAIP1 (NOXA) to mitochondria
PMAIP1 [cytosol] => PMAIP1 [mitochondrial outer membrane]
It was observed that cytosolic Noxa underwent BH3 motif-dependent localization to mitochondria and interacted with anti-apoptotic Bcl-2 family members, resulting in the activation of caspase-9.
PMID: 10807576
Leads on, in another pathway, to: BH3 only proteins associate with and inactivate anti-apoptotic BCL-XL (in BH3-only proteins associate with and inactivate anti-apoptotic BCL-2 members); BH3-only proteins associate with and inactivate anti-apoptotic BCL-2 (in BH3-only proteins associate with and inactivate anti-apoptotic BCL-2 members)

Members (5): E2F1, PMAIP1, TFDP1, TFDP2, TP53